Pathway figure: Summary diagram depicting the current understanding of GRK3 regulation and function in the cardiovascular and respiratory systems
Paper: Non-canonical roles of GRKs in cardiovascular signaling. Sarah M. Schumacher, et al. J Cardiovasc Pharmacol. ;70(3):129-141. PMC5591054, F2
Automatic matches of the figure's words to Mus musculus gene names (unchecked): ag, Grk3, Rhoa

Caption: Summary diagram depicting the current understanding of GRK3 regulation and function in the cardiovascular and respiratory systems. 1) GRK3 may regulate cardiac growth and hypertrophy, since cardiac overexpression potently inhibits endothelin and α1AR signaling, whereas GRK3ct expression enhances these signaling pathways and cardiac systolic function. (2) GRK3 does not contribute to the regulation of cardiac M2 receptors; however, GRK3 homozygous KO mice exhibit an increase in cholinergic airway responsiveness by an undetermined mechanism. (3) GRK3 KO enhances HR recovery from muscarinic acetylcholine-induced bradycardia independent of GPCR signaling, thus GRK3 may play a role in desensitization of the baroreceptor reflex response downstream of MAPK signaling or regulate the chronotropic component by altering activation of adrenergic neurons in this reflex pathway.
